Organism: Bos taurus
Type: enzyme
General function: Involved in transcription factor activity
Specific function: May be involved in sexual development.

Associated metabolites
Zinc

Protein: Doublesex- and mab-3-related transcription factor C2 (gene DMRTC2, UniProt Q32LE6, BMDBP02505)